Reaction: UDP (MNXM1102128) + genistein 7-O-beta-D-glucoside (MNXM1371298) + H(+) (MNXM1) = UDP-alpha-D-glucose (MNXM1364019) + genistein (MNXM1476)
Mass and charge balanced.
Compounds:
- UDP (MNXM1102128; chebi:58223), C9H11N2O12P2, charge -3, SMILES O=C1C=CN([C@@H]2O[C@H](COP(=O)([O-])OP(=O)([O-])[O-])[C@@H](O)[C@H]2O)C(=O)N1
- genistein 7-O-beta-D-glucoside (MNXM1371298; chebi:140305), C21H19O10, charge -1, SMILES O=C1C(C2=CC=C(O)C=C2)=COC2=CC(O[C@@H]3O[C@H](CO)[C@@H](O)[C@H](O)[C@H]3O)=CC([O-])=C12
- H(+) (MNXM1; mnx:PROTON), H, charge 1, SMILES [H+]
- UDP-alpha-D-glucose (MNXM1364019; chebi:58885), C15H22N2O17P2, charge -2, SMILES O=C1C=CN([C@@H]2O[C@H](COP(=O)([O-])OP(=O)([O-])O[C@H]3O[C@H](CO)[C@@H](O)[C@H](O)[C@H]3O)[C@@H](O)[C@H]2O)C(=O)N1
- genistein (MNXM1476; chebi:74224), C15H9O5, charge -1, SMILES O=C1C(C2=CC=C(O)C=C2)=COC2=C1C(O)=CC([O-])=C2

The same reaction in each source database:
- KEGG: UDP-glucose + Genistein <=> UDP + Genistin
- MetaCyc: UDP-alpha-D-glucose + genistein => genistin + UDP
- Rhea: genistein + UDP-alpha-D-glucose = genistein 7-O-beta-D-glucoside + UDP + H(+)
- SABIO-RK: UDPglucose + Genistein = UDP + Genistein 7-O-beta-D-glucoside
- ModelSEED: UDP-glucose + H+ + Genistein = UDP + Genistin
- ModelSEED: H+ + Genistein + UDP-GLUCOSE = UDP + genistin
- ModelSEED: UDP-glucose + H+ + Genistein = UDP + genistin

Names: UDP-glucose:isoflavone 7-O-beta-D-glucosyltransferase; R02932; RXN-3581.c; RXN-3581.c.metaexp.CPD-12575; isoflavone 7-O-glucosyltransferase
EC numbers: 2.4.1.170 (isoflavone 7-O-glucosyltransferase)
Source identifiers: KEGG R02932, MetaCyc RXN-3581, Rhea 56056, SABIO-RK 2791, ModelSEED rxn02099, ModelSEED rxn23861, ModelSEED rxn37237
MetaNetX MNXR152333
